2-(methylaminoethyl)phosphonate dehydrogenase (acceptor)
Rhea reaction RHEA:82003

Enzyme classification: EC 1.5.99.16, 2-(methylaminoethyl)phosphonate dehydrogenase (acceptor)
Equation: 2-(methylaminoethyl)phosphonate + A + H2O = phosphonoacetaldehyde + methylamine + AH2
Participants:
- 2-(methylaminoethyl)phosphonate [2-(methylaminoethyl)phosphonate zwitterion]: CHEBI:231835; formula C3H10NO3P, charge 0; SMILES C[NH2+]CCP(=O)([O-])O
- A [hydrogen acceptor]: CHEBI:13193; formula R, charge 0; SMILES *
- H2O [water]: CHEBI:15377; formula H2O, charge 0; SMILES O
- phosphonoacetaldehyde [phosphonoacetaldehyde(1−)]: CHEBI:58383; formula C2H4O4P, charge -1; SMILES O=CCP(=O)([O-])O
- methylamine [methylammonium]: CHEBI:59338; formula CH6N, charge 1; SMILES C[NH3+]
- AH2 [hydrogen donor]: CHEBI:17499; formula H2R, charge 0; SMILES [H]*[H]
Reaction SMILES (left to right): C[NH2+]CCP(=O)([O-])O.*.[H]O[H]>>[H]C(=O)CP(=O)([O-])O.C[NH3+].[H]*[H]
Status: approved, chemically balanced.
Cross-references: MetaCyc RXN-24536; KEGG R13438
General form of 1 reaction(s):
- 2-(methylaminoethyl)phosphonate + O2 + H2O = phosphonoacetaldehyde + methylamine + H2O2 (RHEA:81239)

Enzymes curated in Swiss-Prot (1 proteins, 1 organisms):
- Azospirillum sp. (strain B510): pbfC, 2-(methylaminoethyl)phosphonate dehydrogenase (P0DY71; physiological direction left-to-right; experimental; PMID:37876809)

Literature: PMID:37876809
